Ortholog: 4-amino-L-phenylalanyl-[CmlP-peptidyl-carrier-protein] 3-hydroxylase
KEGG ortholog K23752
Symbol: cmlA
EC: 1.14.99.65

[Functional classification]
* KEGG Orthology (KO) > Not Included in Pathway or Brite > Unclassified: metabolism > Enzymes with EC numbers
* Enzymes > 1. Oxidoreductases > 1.14  Acting on paired donors, with incorporation or reduction of molecular oxygen > 1.14.99  Miscellaneous > 1.14.99.65  4-amino-L-phenylalanyl-[CmlP-peptidyl-carrier-protein] 3-hydroxylase

[Cross-references]
* COG: COG2220

[References]
* Makris TM et al. A family of diiron monooxygenases catalyzing amino acid beta-hydroxylation in antibiotic biosynthesis. Proc Natl Acad Sci U S A 107:15391-6 (2010) doi:10.1073/pnas.1007953107
* Fernandez-Martinez LT et al. New insights into chloramphenicol biosynthesis in Streptomyces venezuelae ATCC 10712. Antimicrob Agents Chemother 58:7441-50 (2014) doi:10.1128/AAC.04272-14
